Reaction: NADP+ + 6-Aminoglucose 6-phosphate <-> H+ + NADPH + 6-Aminoglucono-1,5-lactone (SABIO-RK)